Thiamphenicol
Mus musculus, Comparative Toxicogenomics Database, MeSH D013839

Thiamphenicol results in increased expression of mRNA:
- Slc1a2 (PMID 21945230)

Thiamphenicol results in increased expression of protein:
- Slc1a2 (PMID 21945230)
